ZC3H3: innate immunity interactions
Curated in InnateDB. Organism: Homo sapiens.

- APP physically associates with ZC3H3 (physical association). protein array, PMID 21832049